Complex: SCF(TIR1) ubiquitin ligase complex, variant CUL2-RBX1B-ASK20
Organism: Arabidopsis thaliana
Complex Portal accession: CPX-1597
Also called: CRL1 complex; Cullin-RING Ligase 1 complex; Cullin-RING ubiquitin Ligase 1 complex; Cullin-Really Interesting New Gene E3 Ligase 1; Cullin-RING E3 ubiquitin ligase 1; SCF-TIR1 ubiquitin-ligase complex
Assembly: Heterotetramer

SCF-TIR1 is a member of the SCF (Skp1-Cullin-F-box) E3 ubiquitin ligase family, which catalyse the last step of ubiquitination cascade, promoting transfer of ubiquitin from an E2 enzyme to form a covalent bond with a substrate lysine. It perceives auxin signal and degrades Aux/IAA transcription repressors.

Properties: CUL2 is elongated and functions as a scaffold in the complex. ASK20 binds to the N-terminal region of CUL2 and acts as an adapter recruiting the F-box protein TIR1 which binds to indole-3-acetic acid (IAA) and the substrate, Aux/IAA transcription repressors. RBX1B binds to the C-terminal cullin-homology domain of CUL2 and recruits E2 enzyme. The leucine-rich repeat domain of TIR1 contains an inositol hexakisphosphate co-factor and recognizes auxin and the Aux/IAA polypeptide substrate through a single surface pocket. Anchored to the base of the TIR1 pocket, auxin binds to a partially promiscuous site. Docked on top of auxin, the Aux/IAA substrate peptide occupies the rest of the TIR1 pocket and completely encloses the hormone-binding site. By filling in a hydrophobic cavity at the protein interface, auxin enhances the TIR1-substrate interactions by acting as a molecular glue.

Gene Ontology: response to auxin (GO:0009733); SCF ubiquitin ligase complex (GO:0019005); auxin-activated signaling pathway (GO:0009734)

Components:
- ASK20 (SKP1-like protein 20, UniProt A8MQG7), 1 copy
- myo-inositol hexakisphosphate (CHEBI:17401), 1 copy
- zinc(2+) (CHEBI:29105), 3 copies
- TIR1 (Protein TRANSPORT INHIBITOR RESPONSE 1, UniProt Q570C0), 1 copy
- RBX1B (RING-box protein 1b, UniProt Q9M2B0), 1 copy
- CUL2 (Cullin-2, UniProt Q9SRZ0), 1 copy

Ligands: indole-3-acetic acid (IAA) (CHEBI:16411)
EC: 2.3.2.27
Evidence: biological system reconstruction evidence based on inference from background scientific knowledge used in manual assertion (ECO:0005547)
References: PMID 21554755, PMID 17410169